Reaction: H2O + Tyr-Gly <-> Glycine + Tyrosine (SABIO-RK)

Lactococcus lactis subsp. cremoris: Dipeptidases (EC 3.4.13), pepV (Q84BV1). Source: Characterization and kinetic analysis of enzyme-substrate recognition by three recombinant lactococcal PepVs (PMID 16962986).
  - H2O + Tyr-Gly => Glycine + Tyrosine; rate law Michaelis-Menten; recombinant; pH 7.5, 37 °C; Km(Tyr-Gly) 0.00063 ± 0.00012 M, kcat 172 ± 14 s^-1, kcat/Km(Tyr-Gly) 2.7e+05 M^-1 s^-1
Lactococcus lactis subsp. hordniae: Dipeptidases (EC 3.4.13), pepV (Q84BU9). Source: Characterization and kinetic analysis of enzyme-substrate recognition by three recombinant lactococcal PepVs (PMID 16962986).
  - H2O + Tyr-Gly => Glycine + Tyrosine; rate law Michaelis-Menten; recombinant; pH 7.5, 37 °C; kcat 208 ± 6 s^-1, Km(Tyr-Gly) 0.00066 ± 4e-05 M, kcat/Km(Tyr-Gly) 3.16e+05 M^-1 s^-1
Lactococcus lactis subsp. lactis bv. Diacetylactis: Dipeptidases (EC 3.4.13), pepV (Q83U23). Source: Characterization and kinetic analysis of enzyme-substrate recognition by three recombinant lactococcal PepVs (PMID 16962986).
  - H2O + Tyr-Gly => Tyrosine + Glycine; rate law Michaelis-Menten; recombinant; pH 7.5, 37 °C; kcat/Km(Tyr-Gly) 2.96e+05 M^-1 s^-1, kcat 200 ± 10 s^-1, Km(Tyr-Gly) 0.00068 ± 8e-05 M